Schematic representation of the contribution of ER stress to the development of atherosclerosis protein 1
Endoplasmic Reticulum Stress in Arterial Smooth Muscle Cells: A Novel Regulator of Vascular Disease. Malgorzata Furmanik, et al. Curr Cardiol Rev. 2017 May;13(2):94-105. PMC5440785, F2

Schematic representation of the contribution of ER stress to the development of atherosclerosis. ER stress is activated by known atherosclerosis risk factors. The PERK pathway has been implicated in regulation of ASMC apoptosis and proliferation. Osteocalcin (OCN), SelS, taurine and wogonin have been shown to have protective effects against ER stress in the context of atherosclerosis. Exact mechanisms linking all these factors are unknown. Abbreviations: ATF4 – activating transcription factor 4, CHOP - DNA Damage Inducible Transcript 3 (DDIT3), eIF2α – eukaryotic translation initiation factor 2α, IRE1 - Endoplasmic Reticulum To Nucleus Signaling 1 (ERN1), OCN – osteocalcin (BGLAP), oxLDL – oxidised low-density lipoprotein, PERK -Eukaryotic Translation Initiation Factor 2 Alpha Kinase 3 (EIF2AK3), SelS – selenoprotein S, XBP1 – x-box binding protein 1.

Candidate Homo sapiens genes, from OCR of the figure and alias matching: CD36, BGLAP, ERN1, ATF4, EIF2AK3, XBP1, SELENOS
